Multifaceted anti-fibrosis mechanisms of silybin
Advances in research on the mechanisms of anti-inflammation of silybin: a review. Yang Wang, et al. Front Immunol. 2026 Mar 30;17(NA). PMC13070821, F3

Schematic representation of the multifaceted anti-fibrosis mechanisms of silybin. The illustration delineates the antioxidant, anti-inflammatory, and anti-fibrotic pathways modulated by silybin. The antioxidant mechanism is mediated through the activation of the Nrf2 signaling pathway, leading to the clearance of reactive oxygen species (ROS), enhanced expression of antioxidant enzymes (SOD, GSH), and promotion of SDH activity. This cascade contributes to restoring mitochondrial membrane phospholipid balance and inhibiting succinate accumulation. The anti-inflammatory mechanism involves the upregulation of SIRT2, which in turn inhibits NF-κB activity, reduces collagen deposition, and ameliorates bile acid metabolism disorders. The anti-fibrotic mechanism, particularly enhanced by liposome-encapsulated silybin, operates via the inhibition of the TGF-β/Smad pathway and blockade of hepatic stellate cell (HSC) activation, resulting in reduced collagen synthesis. Additionally, activation of the AMPK pathway by liposomal silybin contributes to the overall improvement of liver fibrosis, further suppressing the TGF-β1/Smad pathway

Automatic matches of the figure's words to Homo sapiens gene names (unchecked): GABPA, NFE2L2, SMAD1, SMAD4, SMAD5, SMAD6, SMAD7, SMAD9, SMAD2, SMAD3, PRKAA1, PRKAA2, PRKAB1, PRKAB2, PRKAG1, PRKAG2, PRKAG3, SOD1, SOD2, SOD3, SARDH, SDHB, SORD, SDS, SIRT2, NFKB1, FUT1, COL6A1, COL6A2, COL6A3, COL6A5, COL6A6, COL7A1, COL8A1, COL8A2, COL9A1, COL9A2, COL9A3, COL10A1, COL11A1, COL11A2, COL12A1, COL13A1, COL14A1, COL15A1, COL16A1, COL17A1, COL18A1, COL19A1, COL20A1, COL21A1, COL22A1, COL23A1, COL24A1, COL25A1, COL26A1, COL27A1, COL28A1, COL1A1, COL1A2, COL4A1, COL4A2, COL4A3, COL4A4, COL4A5, COL4A6, COL5A1, COL5A2, COL5A3
